MNXR185368: reaction in the MetaNetX namespace

Reaction: RNA-with-3-prime-pp-5-prime-G-cap (MNXM1101139) = GMP (MNXM1101285) + H(+) (MNXM1) + Cyclic-Phosphate-Terminated-RNAs (MNXM727721)
Mass and charge balanced.
Compounds:
- RNA-with-3-prime-pp-5-prime-G-cap (MNXM1101139; seedM:cpd37035), C15H19N5O17P3*2, charge -3, SMILES [*]OP(=O)([O-])OC[C@H]1O[C@@H]([*])[C@H](O)[C@@H]1OP(=O)([O-])OP(=O)([O-])OC[C@H]1O[C@@H](N2C=NC3=C2N=C(N)NC3=O)[C@H](O)[C@@H]1O
- GMP (MNXM1101285; chebi:58115), C10H12N5O8P, charge -2, SMILES NC1=NC2=C(N=CN2[C@@H]2O[C@H](COP(=O)([O-])[O-])[C@@H](O)[C@H]2O)C(=O)N1
- H(+) (MNXM1; mnx:PROTON), H, charge 1, SMILES [H+]
- Cyclic-Phosphate-Terminated-RNAs (MNXM727721; seedM:cpd26766), C5H6O9P2*2, charge -2, SMILES [*]OP(=O)([O-])OC[C@H]1O[C@@H]([*])[C@@H]2OP(=O)([O-])O[C@@H]21

The same reaction in each source database:
- ModelSEED rxn43788: RNA-with-3-prime-pp-5-prime-G-cap = H+ + GMP + Cyclic-Phosphate-Terminated-RNAs
